two-component system, OmpR family, response regulator CssR
KEGG ortholog K07770
Symbol: cssR

[Pathways]
- Two-component system (map02020)

[Functional classification]
- KEGG Orthology (KO) > Brite Hierarchies > Protein families: signaling and cellular processes > Two-component system
- Two-component system > OmpR family > CssS-CssR (secretion stress response)

[Genes in model organisms]
- Bacillus subtilis subsp. subtilis 168: cssR

[Cross-references]
- COG: COG0745
- GO: 0000156

[References]
- Hyyrylainen HL et al. A novel two-component regulatory system in Bacillus subtilis for the survival of severe secretion stress. Mol Microbiol 41:1159-72 (2001) doi:10.1046/j.1365-2958.2001.02576.x
